Tac1 (MGI:MGI:98474)
GO-CAM causal activity model. Organism: Mus musculus.

Annotated activities:
- Tac1 acts causally upstream of or within sensory perception of pain [PMID 9537322]
- Tac1 acts causally upstream of or within inflammatory response [PMID 15159534]
- Tac1 acts causally upstream of or within cellular response to nerve growth factor stimulus [PMID 24760869]
- Tac1 acts causally upstream of or within response to pain [PMID 11805341]
- Tac1 has protein binding; input Spag6l [PMID 31146259]
Other statements:
- Tac1 (located in axon (part of neuron)) [PMID 19906978]
- Tac1 (located in axon (part of sensory neuron; part of limb skin)) [PMID 1317267]
- Tac1 (located in axon (part of spinal nerve; part of sensory neuron)) [PMID 7521790]
- Tac1 (located in extracellular region) [PMID 9537322]
- Tac1 (located in neuronal cell body (part of neuron)) [PMID 12888222]
- Tac1 (located in neuronal cell body (part of neuron; part of myenteric nerve plexus)) [PMID 9853118]